MNXR163487: acyl-CoA:2-O-alpha-D-mannosyl-1-phosphatidyl-1D-myo-inositol acyltransferase

Reaction: CoA + 2-O-(6-O-Acyl-alpha-D-mannosyl)-1-phosphatidyl-1D-myo-inositol = Acyl-CoA + 2-O-(alpha-D-Mannosyl)-1-phosphatidyl-1D-myo-inositol
Not balanced or not checked.
Compounds:
- CoA (MNXM727276; chebi:57287), C21H32N7O16P3S, charge -4, SMILES CC(C)(COP(=O)([O-])OP(=O)([O-])OC[C@H]1O[C@@H](N2C=NC3=C2N=CN=C3N)[C@H](O)[C@@H]1OP(=O)([O-])[O-])[C@@H](O)C(=O)NCCC(=O)NCCS
- 2-O-(6-O-Acyl-alpha-D-mannosyl)-1-phosphatidyl-1D-myo-inositol (MNXM743682; keggC:C21609), C18H26O19P*3, charge 0, SMILES [*]C(=O)OCC(COP(=O)(O)O[C@H]1[C@H](O)[C@@H](O)[C@H](O)[C@@H](O)[C@H]1O[C@H]1O[C@H](COC([*])=O)[C@@H](O)[C@H](O)[C@@H]1O)OC([*])=O
- Acyl-CoA (MNXM729259; keggC:C00040), C22H35N7O17P3S*, charge 0, SMILES [*]C(=O)SCCNC(=O)CCNC(=O)[C@H](O)C(C)(C)COP(=O)(O)OP(=O)(O)OC[C@H]1O[C@@H](N2C=NC3=C2N=CN=C3N)[C@H](O)[C@@H]1OP(=O)(O)O
- 2-O-(alpha-D-Mannosyl)-1-phosphatidyl-1D-myo-inositol (MNXM743679; keggC:C21606), C17H27O18P*2, charge 0, SMILES [*]C(=O)OCC(COP(=O)(O)O[C@H]1[C@H](O)[C@@H](O)[C@H](O)[C@@H](O)[C@H]1O[C@H]1O[C@H](CO)[C@@H](O)[C@H](O)[C@@H]1O)OC([*])=O
EC numbers: 2.3.1.265 (phosphatidylinositol dimannoside acyltransferase)

The same reaction in each source database:
- KEGG R11782 (acyl-CoA:2-O-alpha-D-mannosyl-1-phosphatidyl-1D-myo-inositol acyltransferase): Acyl-CoA + 2-O-(alpha-D-Mannosyl)-1-phosphatidyl-1D-myo-inositol <=> CoA + 2-O-(6-O-Acyl-alpha-D-mannosyl)-1-phosphatidyl-1D-myo-inositol
